Pathway: CTP biosynthesis via de novo pathway
Organism: Acinetobacter baylyi (strain ATCC 33305 / BD413 / ADP1)

Class: Pyrimidine metabolism

Sub-pathway: UDP from UMP (UMPK route)
Step 1 of 1: Uridylate kinase, gene pyrH (ACIAD1372), UniProt Q6FCH3, EC 2.7.4.22
  UMP + ATP = UDP + ADP [RHEA:24400]
  Regulation: Inhibited by UTP.
  Location: Cytoplasm
  Function: Catalyzes the reversible phosphorylation of UMP to UDP.
  Evidence for the pathway: by sequence model

Sub-pathway: CTP from UDP
Step 2 of 2: CTP synthase, gene pyrG (ACIAD2003), UniProt Q6FAT7, EC 6.3.4.2
  UTP + L-glutamine + ATP + H2O = CTP + L-glutamate + ADP + phosphate + 2 H(+) [RHEA:26426]
  L-glutamine + H2O = L-glutamate + NH4(+) [RHEA:15889]
  UTP + NH4(+) + ATP = CTP + ADP + phosphate + 2 H(+) [RHEA:16597]
  Regulation: Allosterically activated by GTP, when glutamine is the substrate; GTP has no effect on the reaction when ammonia is the substrate. The allosteric effector GTP functions by stabilizing the protein conformation that binds the tetrahedral intermediate(s) formed during glutamine hydrolysis. Inhibited by the product CTP, via allosteric rather than competitive inhibition.
  Evidence for the pathway: by sequence model
